pyruvate dehydrogenase phosphatase
KEGG ortholog K01102
Symbol: PDP
EC: 3.1.3.43

Diseases
- Pyruvate dehydrogenase complex deficiency (H00072)
- Pyruvate dehydrogenase phosphatase deficiency (H01996)

Functional classification
- KEGG Orthology (KO) > Brite Hierarchies > Protein families: metabolism > Protein phosphatases and associated proteins
- Enzymes > 3. Hydrolases > 3.1  Acting on ester bonds > 3.1.3  Phosphoric-monoester hydrolases > 3.1.3.43  [pyruvate dehydrogenase (acetyl-transferring)]-phosphatase
- Protein phosphatases and associated proteins > Protein serine/threonine phosphatases > Mg2+- or Mn2+- dependent protein phosphatases (PPMs) > Pyruvate dehydrogenase phosphatases > Catalytic subunit

Genes in model organisms
- Homo sapiens (human): PDP1, PDP2
- Mus musculus (house mouse): Pdp1, Pdp2
- Drosophila melanogaster (fruit fly): Pdp
- Caenorhabditis elegans (nematode): pdp-1
- Saccharomyces cerevisiae (budding yeast): PTC5
- Arabidopsis thaliana (thale cress): AT3G17090, AT3G51370, AT5G06750
- Rattus norvegicus (rat): Pdp2, Pdp1
- Danio rerio (zebrafish): pdp1, si:ch211-15p9.2, pdp2
- Schizosaccharomyces pombe (fission yeast): SPOM_SPAC10F6.17C

Cross-references
- GO: 0004741

References
- Turkan A et al. Formation of a complex of the catalytic subunit of pyruvate dehydrogenase phosphatase isoform 1 (PDP1c) and the L2 domain forms a Ca2+ binding site and  captures PDP1c as a monomer. Biochemistry 43:15073-85 (2004) doi:10.1021/bi048901y
